Theobromine (cpd04653) in ModelSEED biochemistry

formula C7H8N4O2, charge 0, mass 180.0; SMILES Cn1cnc2c1c(=O)[nH]c(=O)n2C; InChIKey YAPQBXQYLJRXSA-UHFFFAOYSA-N

Synonyms: 3,7-Dimethylxanthine; 3,7-dihydro-3,7-dimethyl-1H-purine-2,6-dione; 3,7-dimethyl-3,7-dihydro-1H-purine-2,6-dione; 3,7-dimethylpurine-2,6-dione; 3,7-dimethylxanthine; Theobromin

KEGG C07480; MetaCyc 3-7-DIMETHYLXANTHINE; ChEBI 28946

Formed in:
- S-Adenosyl-L-methionine + 7-Methylxanthine <=> S-Adenosyl-homocysteine + H+ + Theobromine (rxn07709, EC 2.1.1.159, 2.1.1.160)
- NADH + O2 + H+ + Caffeine => H2O + NAD + Formaldehyde + Theobromine (rxn07745, EC 1.13.12.-, 1.14.13.178)
- NADPH + O2 + H+ + Caffeine => H2O + NADP + Formaldehyde + Theobromine (rxn07746, EC 1.13.12.-)
- S-Adenosyl-L-methionine + 3-Methylxanthine <=> S-Adenosyl-homocysteine + H+ + Theobromine (rxn24325)
- O2 + H+ + Caffeine + NADH-P-OR-NOP <=> H2O + Formaldehyde + Theobromine + NAD-P-OR-NOP (rxn46029)
Consumed in:
- S-Adenosyl-L-methionine + Theobromine <=> S-Adenosyl-homocysteine + H+ + Caffeine (rxn07710, EC 2.1.1.160)
- NADH + O2 + H+ + Theobromine => H2O + NAD + Formaldehyde + 7-Methylxanthine (rxn07751, EC 1.13.12.-)
- NADPH + O2 + H+ + Theobromine => H2O + NADP + Formaldehyde + 7-Methylxanthine (rxn07752, EC 1.13.12.-)
- NADH + O2 + H+ + Theobromine => H2O + NAD + Formaldehyde + 3-Methylxanthine (rxn07753, EC 1.13.12.-)
- NADPH + O2 + H+ + Theobromine => H2O + NADP + Formaldehyde + 3-Methylxanthine (rxn07754, EC 1.13.12.-)
- H2O + O2 + Theobromine => H2O2 + 3,7-Dimethyluric acid (rxn07768, EC 1.17.3.2)
- O2 + H+ + Theobromine + NADH-P-OR-NOP <=> H2O + Formaldehyde + 7-Methylxanthine + NAD-P-OR-NOP (rxn43164)